Reaction catalysed:
- 2 reduced coenzyme F420-(gamma-L-Glu)(n) + O2 = 2 oxidized coenzyme F420-(gamma-L-Glu)(n) + 2 H2O + 2 H(+)
Rhea reactions: 2 reduced coenzyme F420-(gamma-L-Glu)(n) + O2 = 2 oxidized coenzyme F420-(gamma-L-Glu)(n) + 2 H2O + 2 H(+) (RHEA:39711)
Cofactors recorded on its proteins: FMN (4), Fe cation (4)

Swiss-Prot proteins (4 in 4 organisms):
- Methanobrevibacter arboriphilus: fprA (B1A7S3)
- Methanocaldococcus jannaschii (strain ATCC 43067 / DSM 2661 / JAL-1 / JCM 10045 / NBRC 100440) (Methanococcus jannaschii): fprA (Q58158)
- Methanothermobacter marburgensis (strain ATCC BAA-927 / DSM 2133 / JCM 14651 / NBRC 100331 / OCM 82 / Marburg) (Methanobacterium thermoautotrophicum): fprA (Q50497)
- Methanothermobacter thermautotrophicus (strain ATCC 29096 / DSM 1053 / JCM 10044 / NBRC 100330 / Delta H) (Methanobacterium thermoautotrophicum): fpaA (O27404)

This is EC 1.5.3.22, coenzyme F420H2 oxidase.
Class: Oxidoreductases (EC 1.-.-.-) > Acting on the CH-NH group of donors (EC 1.5.-.-) > With oxygen as acceptor (EC 1.5.3.-)
Comments:
- The enzyme from the archaeon Methanothermobacter marburgensis is Si-face specific with respect to C5 of coenzyme F420.
